Phosphatidylinositol-3,4,5-trisphosphate (cpd12802) in ModelSEED biochemistry

formula C11H13O22P4R2, charge -7, mass 626.0; SMILES *C(=O)OC[C@H](COP(=O)([O-])O[C@H]1[C@H](O)[C@@H](OP(=O)([O-])[O-])[C@H](OP(=O)([O-])[O-])[C@@H](OP(=O)([O-])[O-])[C@H]1O)OC(*)=O

Synonyms: 1,2-Diacyl-sn-glycero-3-phospho-(1'-myo-inositol-3',4',5'- bisphosphate); 1,2-Diacyl-sn-glycero-3-phospho-(1'-myo-inositol-3',4',5'-bisphosphate); 1-Phosphatidyl-1D-myo-inositol 3,4,5-trisphosphate; 2,3-bis(alkanoyloxy)propyl (1S,2S,3R,4S,5S,6S)-2,6-dihydroxy-3,4,5-tris(phosphonatooxy)cyclohexyl phosphate; a 1,2-diacyl-sn-glycero-3-phospho-(1D-myo-inositol-3,4,5-trisphosphate)

KEGG C05981; ChEBI 57836

Formed in:
- 1-Phosphatidyl-1D-myo-inositol 3-phosphate <=> Phosphatidylinositol-3,4,5-trisphosphate (rxn06714)
- ATP + Phosphatidylinositol-4,5-bisphosphate <=> ADP + H+ + Phosphatidylinositol-3,4,5-trisphosphate (rxn06721, EC 2.7.1.153)
- 2 ATP + 1-Phosphatidyl-1D-myo-inositol 3-phosphate <=> 2 ADP + 2 H+ + Phosphatidylinositol-3,4,5-trisphosphate (rxn11999)
- Phosphatidylinositol-3,4,5-trisphosphate [inside] <=> Phosphatidylinositol-3,4,5-trisphosphate [outside] (rxn32958)
Consumed in:
- H2O + Phosphatidylinositol-3,4,5-trisphosphate <=> Phosphate + Phosphatidylinositol-4,5-bisphosphate (rxn06716, EC 3.1.3.67)
- H2O + Phosphatidylinositol-3,4,5-trisphosphate <=> Phosphate + 1-Phosphatidyl-1D-myo-inositol 3,4-bisphosphate (rxn16668, EC 3.1.3.86)
- H2O + Phosphatidylinositol-3,4,5-trisphosphate <=> Phosphate + 1-Phosphatidyl-1D-myo-inositol 3,5-bisphosphate (rxn51539)